# Pyridoxal kinase (gene PDXK, UniProt O00764, HMDBP01055, locus 21q22.3); also called Pyridoxine kinase

Organism: Homo sapiens
EC: 2.7.1.35
Location: Cytoplasm
General function: Involved in pyridoxal kinase activity
Specific function: Required for synthesis of pyridoxal-5-phosphate from vitamin B6.
Domains: PfkB (PF00294)

## Reactions
reaction R00174 (experimental data)
reaction R01909 (experimental data)
reaction R02493 (experimental data)

## Associated metabolites
Pyridoxamine; Pyridoxamine 5'-phosphate; Pyridoxal (PMID 15985434, 16494569, 16978644); Pyridoxal 5'-phosphate; Pyridoxine; Pyridoxine 5'-phosphate; Magnesium; Potassium; Adenosine triphosphate; ADP

## Pathways
Hypophosphatasia (SMP00503); Vitamin B6 metabolism (map00750); Vitamin B6 Metabolism (SMP00017)

## Gene Ontology
Biological process: cell proliferation; pyridoxal 5'-phosphate salvage; pyridoxal phosphate biosynthetic process; vitamin B6 metabolic process
Cellular component: cytosol; nucleus
Function: catalytic activity; transferase activity; transferase activity, transferring phosphorus-containing groups; kinase activity; pyridoxal kinase activity
Molecular function: magnesium ion binding; ATP binding; pyridoxal phosphate binding; zinc ion binding; protein homodimerization activity; potassium ion binding; sodium ion binding; lithium ion binding; pyridoxal kinase activity
Process: metabolic process; small molecule metabolic process; vitamin metabolic process; water-soluble vitamin metabolic process; vitamin b6 metabolic process; pyridoxine metabolic process; pyridoxine biosynthetic process

## References
PMID 15489334, PMID 18691976, PMID 19369195, PMID 10830953, PMID 9099727, PMID 15154080, PMID 10987144